Regulator: UNC5A
Type: protein
Organism: Homo sapiens
Identifier: Q6ZN44
Protein name: Netrin receptor UNC5A

Targets:
- UNC5A up-regulates Chemorepulsion_of_axon (phenotype) (indirect). PMID 30108487
- UNC5A up-regulates the activity of PICK1 by binding. PMID 16554470
- UNC5A down-regulates the activity of DCC by binding. PMID 25881791